entinostat (part 6 of 13)
Homo sapiens, Comparative Toxicogenomics Database, MeSH C118739

- [NOG protein co-treated with entinostat co-treated with dorsomorphin co-treated with 4-(5-benzo(1,3)dioxol-5-yl-4-pyridin-2-yl-1H-imidazol-2-yl)benzamide] results in decreased expression of GPATCH2 mRNA (PMID 27188386)
- [NOG protein co-treated with entinostat co-treated with dorsomorphin co-treated with 4-(5-benzo(1,3)dioxol-5-yl-4-pyridin-2-yl-1H-imidazol-2-yl)benzamide] results in decreased expression of GPC3 mRNA (PMID 27188386)
- [NOG protein co-treated with entinostat co-treated with dorsomorphin co-treated with 4-(5-benzo(1,3)dioxol-5-yl-4-pyridin-2-yl-1H-imidazol-2-yl)benzamide] results in decreased expression of GPC6 mRNA (PMID 27188386)
- [NOG protein co-treated with entinostat co-treated with dorsomorphin co-treated with 4-(5-benzo(1,3)dioxol-5-yl-4-pyridin-2-yl-1H-imidazol-2-yl)benzamide] results in increased expression of GPD1L mRNA (PMID 27188386)
- [NOG protein co-treated with entinostat co-treated with dorsomorphin co-treated with 4-(5-benzo(1,3)dioxol-5-yl-4-pyridin-2-yl-1H-imidazol-2-yl)benzamide] results in increased expression of GPHA2 mRNA (PMID 27188386)
- [NOG protein co-treated with entinostat co-treated with dorsomorphin co-treated with 4-(5-benzo(1,3)dioxol-5-yl-4-pyridin-2-yl-1H-imidazol-2-yl)benzamide] results in increased expression of GPM6A mRNA (PMID 27188386)
- [NOG protein co-treated with entinostat co-treated with dorsomorphin co-treated with 4-(5-benzo(1,3)dioxol-5-yl-4-pyridin-2-yl-1H-imidazol-2-yl)benzamide] results in increased expression of GPM6B mRNA (PMID 27188386)
- [NOG protein co-treated with entinostat co-treated with dorsomorphin co-treated with 4-(5-benzo(1,3)dioxol-5-yl-4-pyridin-2-yl-1H-imidazol-2-yl)benzamide] results in increased expression of GPR143 mRNA (PMID 27188386)
- [NOG protein co-treated with entinostat co-treated with dorsomorphin co-treated with 4-(5-benzo(1,3)dioxol-5-yl-4-pyridin-2-yl-1H-imidazol-2-yl)benzamide] results in increased expression of GPR160 mRNA (PMID 27188386)
- [NOG protein co-treated with entinostat co-treated with dorsomorphin co-treated with 4-(5-benzo(1,3)dioxol-5-yl-4-pyridin-2-yl-1H-imidazol-2-yl)benzamide] results in decreased expression of GPR161 mRNA (PMID 27188386)
- [NOG protein co-treated with entinostat co-treated with dorsomorphin co-treated with 4-(5-benzo(1,3)dioxol-5-yl-4-pyridin-2-yl-1H-imidazol-2-yl)benzamide] results in decreased expression of GPR173 mRNA (PMID 27188386)
- [NOG protein co-treated with entinostat co-treated with dorsomorphin co-treated with 4-(5-benzo(1,3)dioxol-5-yl-4-pyridin-2-yl-1H-imidazol-2-yl)benzamide] results in increased expression of GRB14 mRNA (PMID 27188386)
- [NOG protein co-treated with entinostat co-treated with dorsomorphin co-treated with 4-(5-benzo(1,3)dioxol-5-yl-4-pyridin-2-yl-1H-imidazol-2-yl)benzamide] results in decreased expression of GRIA1 mRNA (PMID 27188386)
- [NOG protein co-treated with entinostat co-treated with dorsomorphin co-treated with 4-(5-benzo(1,3)dioxol-5-yl-4-pyridin-2-yl-1H-imidazol-2-yl)benzamide] results in increased expression of GRIN2A mRNA (PMID 27188386)
- [NOG protein co-treated with entinostat co-treated with dorsomorphin co-treated with 4-(5-benzo(1,3)dioxol-5-yl-4-pyridin-2-yl-1H-imidazol-2-yl)benzamide] results in increased expression of GRK6 mRNA (PMID 27188386)
- [NOG protein co-treated with entinostat co-treated with dorsomorphin co-treated with 4-(5-benzo(1,3)dioxol-5-yl-4-pyridin-2-yl-1H-imidazol-2-yl)benzamide] results in decreased expression of GRP mRNA (PMID 27188386)
- [NOG protein co-treated with entinostat co-treated with dorsomorphin co-treated with 4-(5-benzo(1,3)dioxol-5-yl-4-pyridin-2-yl-1H-imidazol-2-yl)benzamide] results in decreased expression of GSDME mRNA (PMID 27188386)
- [NOG protein co-treated with entinostat co-treated with dorsomorphin co-treated with 4-(5-benzo(1,3)dioxol-5-yl-4-pyridin-2-yl-1H-imidazol-2-yl)benzamide] results in increased expression of GSE1 mRNA (PMID 27188386)
- [NOG protein co-treated with entinostat co-treated with dorsomorphin co-treated with 4-(5-benzo(1,3)dioxol-5-yl-4-pyridin-2-yl-1H-imidazol-2-yl)benzamide] results in decreased expression of GSEC mRNA (PMID 27188386)
- [NOG protein co-treated with entinostat co-treated with dorsomorphin co-treated with 4-(5-benzo(1,3)dioxol-5-yl-4-pyridin-2-yl-1H-imidazol-2-yl)benzamide] results in decreased expression of GSK3B mRNA (PMID 27188386)
- [NOG protein co-treated with entinostat co-treated with dorsomorphin co-treated with 4-(5-benzo(1,3)dioxol-5-yl-4-pyridin-2-yl-1H-imidazol-2-yl)benzamide] results in decreased expression of GUCY1A1 mRNA (PMID 27188386)
- [NOG protein co-treated with entinostat co-treated with dorsomorphin co-treated with 4-(5-benzo(1,3)dioxol-5-yl-4-pyridin-2-yl-1H-imidazol-2-yl)benzamide] results in decreased expression of GUCY1B1 mRNA (PMID 27188386)
- [NOG protein co-treated with entinostat co-treated with dorsomorphin co-treated with 4-(5-benzo(1,3)dioxol-5-yl-4-pyridin-2-yl-1H-imidazol-2-yl)benzamide] results in decreased expression of H2AC6 mRNA (PMID 27188386)
- [NOG protein co-treated with entinostat co-treated with dorsomorphin co-treated with 4-(5-benzo(1,3)dioxol-5-yl-4-pyridin-2-yl-1H-imidazol-2-yl)benzamide] results in decreased expression of H2BC12 mRNA (PMID 27188386)
- [NOG protein co-treated with entinostat co-treated with dorsomorphin co-treated with 4-(5-benzo(1,3)dioxol-5-yl-4-pyridin-2-yl-1H-imidazol-2-yl)benzamide] results in decreased expression of H2BC21 mRNA (PMID 27188386)
- [NOG protein co-treated with entinostat co-treated with dorsomorphin co-treated with 4-(5-benzo(1,3)dioxol-5-yl-4-pyridin-2-yl-1H-imidazol-2-yl)benzamide] results in decreased expression of H2BC5 mRNA (PMID 27188386)
- [NOG protein co-treated with entinostat co-treated with dorsomorphin co-treated with 4-(5-benzo(1,3)dioxol-5-yl-4-pyridin-2-yl-1H-imidazol-2-yl)benzamide] results in decreased expression of H2BW4P mRNA (PMID 27188386)
- [fludarabine co-treated with entinostat] results in increased acetylation of H3-4 protein (PMID 15059916)
- [fludarabine co-treated with entinostat] results in increased acetylation of H4C16 protein (PMID 15059916)
- [NOG protein co-treated with entinostat co-treated with dorsomorphin co-treated with 4-(5-benzo(1,3)dioxol-5-yl-4-pyridin-2-yl-1H-imidazol-2-yl)benzamide] results in increased expression of HACD1 mRNA (PMID 27188386)
- [NOG protein co-treated with entinostat co-treated with dorsomorphin co-treated with 4-(5-benzo(1,3)dioxol-5-yl-4-pyridin-2-yl-1H-imidazol-2-yl)benzamide] results in increased expression of HAND1 mRNA (PMID 27188386)
- [NOG protein co-treated with entinostat co-treated with dorsomorphin co-treated with 4-(5-benzo(1,3)dioxol-5-yl-4-pyridin-2-yl-1H-imidazol-2-yl)benzamide] results in increased expression of HAS3 mRNA (PMID 27188386)
- [NOG protein co-treated with entinostat co-treated with dorsomorphin co-treated with 4-(5-benzo(1,3)dioxol-5-yl-4-pyridin-2-yl-1H-imidazol-2-yl)benzamide] results in increased expression of HCK mRNA (PMID 27188386)
- [NOG protein co-treated with entinostat co-treated with dorsomorphin co-treated with 4-(5-benzo(1,3)dioxol-5-yl-4-pyridin-2-yl-1H-imidazol-2-yl)benzamide] results in increased expression of HCN4 mRNA (PMID 27188386)
- [NOG protein co-treated with entinostat co-treated with dorsomorphin co-treated with 4-(5-benzo(1,3)dioxol-5-yl-4-pyridin-2-yl-1H-imidazol-2-yl)benzamide] results in increased expression of HCP5 mRNA (PMID 27188386)
- [NOG protein co-treated with entinostat co-treated with dorsomorphin co-treated with 4-(5-benzo(1,3)dioxol-5-yl-4-pyridin-2-yl-1H-imidazol-2-yl)benzamide] results in decreased expression of HDAC9 mRNA (PMID 27188386)
- [NOG protein co-treated with entinostat co-treated with dorsomorphin co-treated with 4-(5-benzo(1,3)dioxol-5-yl-4-pyridin-2-yl-1H-imidazol-2-yl)benzamide] results in decreased expression of HEG1 mRNA (PMID 27188386)
- [NOG protein co-treated with entinostat co-treated with dorsomorphin co-treated with 4-(5-benzo(1,3)dioxol-5-yl-4-pyridin-2-yl-1H-imidazol-2-yl)benzamide] results in increased expression of HENMT1 mRNA (PMID 27188386)
- [NOG protein co-treated with entinostat co-treated with dorsomorphin co-treated with 4-(5-benzo(1,3)dioxol-5-yl-4-pyridin-2-yl-1H-imidazol-2-yl)benzamide] results in decreased expression of HEPH mRNA (PMID 27188386)
- [NOG protein co-treated with entinostat co-treated with dorsomorphin co-treated with 4-(5-benzo(1,3)dioxol-5-yl-4-pyridin-2-yl-1H-imidazol-2-yl)benzamide] results in increased expression of HERC5 mRNA (PMID 27188386)
- [NOG protein co-treated with entinostat co-treated with dorsomorphin co-treated with 4-(5-benzo(1,3)dioxol-5-yl-4-pyridin-2-yl-1H-imidazol-2-yl)benzamide] results in increased expression of HERC6 mRNA (PMID 27188386)
- [NOG protein co-treated with entinostat co-treated with dorsomorphin co-treated with 4-(5-benzo(1,3)dioxol-5-yl-4-pyridin-2-yl-1H-imidazol-2-yl)benzamide] results in decreased expression of HES5 mRNA (PMID 27188386)
- [NOG protein co-treated with entinostat co-treated with dorsomorphin co-treated with 4-(5-benzo(1,3)dioxol-5-yl-4-pyridin-2-yl-1H-imidazol-2-yl)benzamide] results in decreased expression of HESX1 mRNA (PMID 27188386)
- [NOG protein co-treated with entinostat co-treated with dorsomorphin co-treated with 4-(5-benzo(1,3)dioxol-5-yl-4-pyridin-2-yl-1H-imidazol-2-yl)benzamide] results in decreased expression of HEY1 mRNA (PMID 27188386)
- [NOG protein co-treated with entinostat co-treated with dorsomorphin co-treated with 4-(5-benzo(1,3)dioxol-5-yl-4-pyridin-2-yl-1H-imidazol-2-yl)benzamide] results in increased expression of HEY2 mRNA (PMID 27188386)
- [NOG protein co-treated with entinostat co-treated with dorsomorphin co-treated with 4-(5-benzo(1,3)dioxol-5-yl-4-pyridin-2-yl-1H-imidazol-2-yl)benzamide] results in decreased expression of HGSNAT mRNA (PMID 27188386)
- [NOG protein co-treated with entinostat co-treated with dorsomorphin co-treated with 4-(5-benzo(1,3)dioxol-5-yl-4-pyridin-2-yl-1H-imidazol-2-yl)benzamide] results in decreased expression of HHAT mRNA (PMID 27188386)
- [NOG protein co-treated with entinostat co-treated with dorsomorphin co-treated with 4-(5-benzo(1,3)dioxol-5-yl-4-pyridin-2-yl-1H-imidazol-2-yl)benzamide] results in increased expression of HHEX mRNA (PMID 27188386)
- [NOG protein co-treated with entinostat co-treated with dorsomorphin co-treated with 4-(5-benzo(1,3)dioxol-5-yl-4-pyridin-2-yl-1H-imidazol-2-yl)benzamide] results in decreased expression of HIVEP2 mRNA (PMID 27188386)
- [NOG protein co-treated with entinostat co-treated with dorsomorphin co-treated with 4-(5-benzo(1,3)dioxol-5-yl-4-pyridin-2-yl-1H-imidazol-2-yl)benzamide] results in decreased expression of HIVEP3 mRNA (PMID 27188386)
- [NOG protein co-treated with entinostat co-treated with dorsomorphin co-treated with 4-(5-benzo(1,3)dioxol-5-yl-4-pyridin-2-yl-1H-imidazol-2-yl)benzamide] results in increased expression of HK1 mRNA (PMID 27188386)
- [NOG protein co-treated with entinostat co-treated with dorsomorphin co-treated with 4-(5-benzo(1,3)dioxol-5-yl-4-pyridin-2-yl-1H-imidazol-2-yl)benzamide] results in increased expression of HLA-DMA mRNA (PMID 27188386)
- [NOG protein co-treated with entinostat co-treated with dorsomorphin co-treated with 4-(5-benzo(1,3)dioxol-5-yl-4-pyridin-2-yl-1H-imidazol-2-yl)benzamide] results in increased expression of HLA-DPB2 mRNA (PMID 27188386)
- [NOG protein co-treated with entinostat co-treated with dorsomorphin co-treated with 4-(5-benzo(1,3)dioxol-5-yl-4-pyridin-2-yl-1H-imidazol-2-yl)benzamide] results in decreased expression of HMGCLL1 mRNA (PMID 27188386)
- [NOG protein co-treated with entinostat co-treated with dorsomorphin co-treated with 4-(5-benzo(1,3)dioxol-5-yl-4-pyridin-2-yl-1H-imidazol-2-yl)benzamide] results in decreased expression of HMGCS1 mRNA (PMID 27188386)
- [NOG protein co-treated with entinostat co-treated with dorsomorphin co-treated with 4-(5-benzo(1,3)dioxol-5-yl-4-pyridin-2-yl-1H-imidazol-2-yl)benzamide] results in increased expression of HMOX1 mRNA (PMID 27188386)
- [NOG protein co-treated with entinostat co-treated with dorsomorphin co-treated with 4-(5-benzo(1,3)dioxol-5-yl-4-pyridin-2-yl-1H-imidazol-2-yl)benzamide] results in increased expression of HMX2 mRNA (PMID 27188386)
- [NOG protein co-treated with entinostat co-treated with dorsomorphin co-treated with 4-(5-benzo(1,3)dioxol-5-yl-4-pyridin-2-yl-1H-imidazol-2-yl)benzamide] results in decreased expression of HOMEZ mRNA (PMID 27188386)
- [NOG protein co-treated with entinostat co-treated with dorsomorphin co-treated with 4-(5-benzo(1,3)dioxol-5-yl-4-pyridin-2-yl-1H-imidazol-2-yl)benzamide] results in increased expression of HOXA1 mRNA (PMID 27188386)
- [NOG protein co-treated with entinostat co-treated with dorsomorphin co-treated with 4-(5-benzo(1,3)dioxol-5-yl-4-pyridin-2-yl-1H-imidazol-2-yl)benzamide] results in increased expression of HPDL mRNA (PMID 27188386)
- [NOG protein co-treated with entinostat co-treated with dorsomorphin co-treated with 4-(5-benzo(1,3)dioxol-5-yl-4-pyridin-2-yl-1H-imidazol-2-yl)benzamide] results in increased expression of HPGD mRNA (PMID 27188386)
- [NOG protein co-treated with entinostat co-treated with dorsomorphin co-treated with 4-(5-benzo(1,3)dioxol-5-yl-4-pyridin-2-yl-1H-imidazol-2-yl)benzamide] results in increased expression of HPS1 mRNA (PMID 27188386)
- [NOG protein co-treated with entinostat co-treated with dorsomorphin co-treated with 4-(5-benzo(1,3)dioxol-5-yl-4-pyridin-2-yl-1H-imidazol-2-yl)benzamide] results in increased expression of HRK mRNA (PMID 27188386)
- [NOG protein co-treated with entinostat co-treated with dorsomorphin co-treated with 4-(5-benzo(1,3)dioxol-5-yl-4-pyridin-2-yl-1H-imidazol-2-yl)benzamide] results in decreased expression of HS3ST3B1 mRNA (PMID 27188386)
- [NOG protein co-treated with entinostat co-treated with dorsomorphin co-treated with 4-(5-benzo(1,3)dioxol-5-yl-4-pyridin-2-yl-1H-imidazol-2-yl)benzamide] results in increased expression of HS3ST5 mRNA (PMID 27188386)
- [NOG protein co-treated with entinostat co-treated with dorsomorphin co-treated with 4-(5-benzo(1,3)dioxol-5-yl-4-pyridin-2-yl-1H-imidazol-2-yl)benzamide] results in increased expression of HSD11B2 mRNA (PMID 27188386)
- [NOG protein co-treated with entinostat co-treated with dorsomorphin co-treated with 4-(5-benzo(1,3)dioxol-5-yl-4-pyridin-2-yl-1H-imidazol-2-yl)benzamide] results in decreased expression of HSF2 mRNA (PMID 27188386)
- [NOG protein co-treated with entinostat co-treated with dorsomorphin co-treated with 4-(5-benzo(1,3)dioxol-5-yl-4-pyridin-2-yl-1H-imidazol-2-yl)benzamide] results in increased expression of HSPA12A mRNA (PMID 27188386)
- [NOG protein co-treated with entinostat co-treated with dorsomorphin co-treated with 4-(5-benzo(1,3)dioxol-5-yl-4-pyridin-2-yl-1H-imidazol-2-yl)benzamide] results in increased expression of HSPA12B mRNA (PMID 27188386)
- [NOG protein co-treated with entinostat co-treated with dorsomorphin co-treated with 4-(5-benzo(1,3)dioxol-5-yl-4-pyridin-2-yl-1H-imidazol-2-yl)benzamide] results in increased expression of HSPA2 mRNA (PMID 27188386)
- [NOG protein co-treated with entinostat co-treated with dorsomorphin co-treated with 4-(5-benzo(1,3)dioxol-5-yl-4-pyridin-2-yl-1H-imidazol-2-yl)benzamide] results in increased expression of HSPA4L mRNA (PMID 27188386)
- [NOG protein co-treated with entinostat co-treated with dorsomorphin co-treated with 4-(5-benzo(1,3)dioxol-5-yl-4-pyridin-2-yl-1H-imidazol-2-yl)benzamide] results in increased expression of HSPA9 mRNA (PMID 27188386)
- [NOG protein co-treated with entinostat co-treated with dorsomorphin co-treated with 4-(5-benzo(1,3)dioxol-5-yl-4-pyridin-2-yl-1H-imidazol-2-yl)benzamide] results in increased expression of HSPB8 mRNA (PMID 27188386)
- [NOG protein co-treated with entinostat co-treated with dorsomorphin co-treated with 4-(5-benzo(1,3)dioxol-5-yl-4-pyridin-2-yl-1H-imidazol-2-yl)benzamide] results in decreased expression of HTATIP2 mRNA (PMID 27188386)
- [NOG protein co-treated with entinostat co-treated with dorsomorphin co-treated with 4-(5-benzo(1,3)dioxol-5-yl-4-pyridin-2-yl-1H-imidazol-2-yl)benzamide] results in increased expression of HTR3A mRNA (PMID 27188386)
- [NOG protein co-treated with entinostat co-treated with dorsomorphin co-treated with 4-(5-benzo(1,3)dioxol-5-yl-4-pyridin-2-yl-1H-imidazol-2-yl)benzamide] results in increased expression of ICAM1 mRNA (PMID 27188386)
- [NOG protein co-treated with entinostat co-treated with dorsomorphin co-treated with 4-(5-benzo(1,3)dioxol-5-yl-4-pyridin-2-yl-1H-imidazol-2-yl)benzamide] results in increased expression of ICAM3 mRNA (PMID 27188386)
- [NOG protein co-treated with entinostat co-treated with dorsomorphin co-treated with 4-(5-benzo(1,3)dioxol-5-yl-4-pyridin-2-yl-1H-imidazol-2-yl)benzamide] results in increased expression of ICAM4 mRNA (PMID 27188386)
- [NOG protein co-treated with entinostat co-treated with dorsomorphin co-treated with 4-(5-benzo(1,3)dioxol-5-yl-4-pyridin-2-yl-1H-imidazol-2-yl)benzamide] results in increased expression of ICMT-DT mRNA (PMID 27188386)
- [NOG protein co-treated with entinostat co-treated with dorsomorphin co-treated with 4-(5-benzo(1,3)dioxol-5-yl-4-pyridin-2-yl-1H-imidazol-2-yl)benzamide] results in increased expression of IDH3A mRNA (PMID 27188386)
- [NOG protein co-treated with entinostat co-treated with dorsomorphin co-treated with 4-(5-benzo(1,3)dioxol-5-yl-4-pyridin-2-yl-1H-imidazol-2-yl)benzamide] results in increased expression of IDO1 mRNA (PMID 27188386)
- [NOG protein co-treated with entinostat co-treated with dorsomorphin co-treated with 4-(5-benzo(1,3)dioxol-5-yl-4-pyridin-2-yl-1H-imidazol-2-yl)benzamide] results in increased expression of IFI30 mRNA (PMID 27188386)
- [NOG protein co-treated with entinostat co-treated with dorsomorphin co-treated with 4-(5-benzo(1,3)dioxol-5-yl-4-pyridin-2-yl-1H-imidazol-2-yl)benzamide] results in increased expression of IFITM1 mRNA (PMID 27188386)
- [NOG protein co-treated with entinostat co-treated with dorsomorphin co-treated with 4-(5-benzo(1,3)dioxol-5-yl-4-pyridin-2-yl-1H-imidazol-2-yl)benzamide] results in increased expression of IFITM3 mRNA (PMID 27188386)
- [NOG protein co-treated with entinostat co-treated with dorsomorphin co-treated with 4-(5-benzo(1,3)dioxol-5-yl-4-pyridin-2-yl-1H-imidazol-2-yl)benzamide] results in decreased expression of IFT57 mRNA (PMID 27188386)
- [NOG protein co-treated with entinostat co-treated with dorsomorphin co-treated with 4-(5-benzo(1,3)dioxol-5-yl-4-pyridin-2-yl-1H-imidazol-2-yl)benzamide] results in increased expression of IGF2BP1 mRNA (PMID 27188386)
- [NOG protein co-treated with entinostat co-treated with dorsomorphin co-treated with 4-(5-benzo(1,3)dioxol-5-yl-4-pyridin-2-yl-1H-imidazol-2-yl)benzamide] results in decreased expression of IGFBP3 mRNA (PMID 27188386)
- [NOG protein co-treated with entinostat co-treated with dorsomorphin co-treated with 4-(5-benzo(1,3)dioxol-5-yl-4-pyridin-2-yl-1H-imidazol-2-yl)benzamide] results in decreased expression of IGFBP5 mRNA (PMID 27188386)
- [NOG protein co-treated with entinostat co-treated with dorsomorphin co-treated with 4-(5-benzo(1,3)dioxol-5-yl-4-pyridin-2-yl-1H-imidazol-2-yl)benzamide] results in increased expression of IGFBP7 mRNA (PMID 27188386)
- [NOG protein co-treated with entinostat co-treated with dorsomorphin co-treated with 4-(5-benzo(1,3)dioxol-5-yl-4-pyridin-2-yl-1H-imidazol-2-yl)benzamide] results in increased expression of IGFBPL1 mRNA (PMID 27188386)
- [NOG protein co-treated with entinostat co-treated with dorsomorphin co-treated with 4-(5-benzo(1,3)dioxol-5-yl-4-pyridin-2-yl-1H-imidazol-2-yl)benzamide] results in decreased expression of IGSF11 mRNA (PMID 27188386)
- [NOG protein co-treated with entinostat co-treated with dorsomorphin co-treated with 4-(5-benzo(1,3)dioxol-5-yl-4-pyridin-2-yl-1H-imidazol-2-yl)benzamide] results in decreased expression of IKZF2 mRNA (PMID 27188386)
- [NOG protein co-treated with entinostat co-treated with dorsomorphin co-treated with 4-(5-benzo(1,3)dioxol-5-yl-4-pyridin-2-yl-1H-imidazol-2-yl)benzamide] results in increased expression of IL11 mRNA (PMID 27188386)
- [NOG protein co-treated with entinostat co-treated with dorsomorphin co-treated with 4-(5-benzo(1,3)dioxol-5-yl-4-pyridin-2-yl-1H-imidazol-2-yl)benzamide] results in decreased expression of IL17RD mRNA (PMID 27188386)
- [NOG protein co-treated with entinostat co-treated with dorsomorphin co-treated with 4-(5-benzo(1,3)dioxol-5-yl-4-pyridin-2-yl-1H-imidazol-2-yl)benzamide] results in decreased expression of IL1RAPL1 mRNA (PMID 27188386)
- [NOG protein co-treated with entinostat co-treated with dorsomorphin co-treated with 4-(5-benzo(1,3)dioxol-5-yl-4-pyridin-2-yl-1H-imidazol-2-yl)benzamide] results in increased expression of IL20RB mRNA (PMID 27188386)
- [NOG protein co-treated with entinostat co-treated with dorsomorphin co-treated with 4-(5-benzo(1,3)dioxol-5-yl-4-pyridin-2-yl-1H-imidazol-2-yl)benzamide] results in increased expression of IL27RA mRNA (PMID 27188386)
- [NOG protein co-treated with entinostat co-treated with dorsomorphin co-treated with 4-(5-benzo(1,3)dioxol-5-yl-4-pyridin-2-yl-1H-imidazol-2-yl)benzamide] results in increased expression of IL6R mRNA (PMID 27188386)
- [NOG protein co-treated with entinostat co-treated with dorsomorphin co-treated with 4-(5-benzo(1,3)dioxol-5-yl-4-pyridin-2-yl-1H-imidazol-2-yl)benzamide] results in decreased expression of ILDR2 mRNA (PMID 27188386)
- [NOG protein co-treated with entinostat co-treated with dorsomorphin co-treated with 4-(5-benzo(1,3)dioxol-5-yl-4-pyridin-2-yl-1H-imidazol-2-yl)benzamide] results in increased expression of INF2 mRNA (PMID 27188386)
- [NOG protein co-treated with entinostat co-treated with dorsomorphin co-treated with 4-(5-benzo(1,3)dioxol-5-yl-4-pyridin-2-yl-1H-imidazol-2-yl)benzamide] results in increased expression of INHBA mRNA (PMID 27188386)
- [NOG protein co-treated with entinostat co-treated with dorsomorphin co-treated with 4-(5-benzo(1,3)dioxol-5-yl-4-pyridin-2-yl-1H-imidazol-2-yl)benzamide] results in increased expression of INHBE mRNA (PMID 27188386)
- [NOG protein co-treated with entinostat co-treated with dorsomorphin co-treated with 4-(5-benzo(1,3)dioxol-5-yl-4-pyridin-2-yl-1H-imidazol-2-yl)benzamide] results in increased expression of INPP5D mRNA (PMID 27188386)
- [NOG protein co-treated with entinostat co-treated with dorsomorphin co-treated with 4-(5-benzo(1,3)dioxol-5-yl-4-pyridin-2-yl-1H-imidazol-2-yl)benzamide] results in increased expression of IPW mRNA (PMID 27188386)
- [NOG protein co-treated with entinostat co-treated with dorsomorphin co-treated with 4-(5-benzo(1,3)dioxol-5-yl-4-pyridin-2-yl-1H-imidazol-2-yl)benzamide] results in increased expression of IQGAP1 mRNA (PMID 27188386)
- [NOG protein co-treated with entinostat co-treated with dorsomorphin co-treated with 4-(5-benzo(1,3)dioxol-5-yl-4-pyridin-2-yl-1H-imidazol-2-yl)benzamide] results in increased expression of IRF2BPL mRNA (PMID 27188386)
- [NOG protein co-treated with entinostat co-treated with dorsomorphin co-treated with 4-(5-benzo(1,3)dioxol-5-yl-4-pyridin-2-yl-1H-imidazol-2-yl)benzamide] results in increased expression of IRX1 mRNA (PMID 27188386)
- [NOG protein co-treated with entinostat co-treated with dorsomorphin co-treated with 4-(5-benzo(1,3)dioxol-5-yl-4-pyridin-2-yl-1H-imidazol-2-yl)benzamide] results in increased expression of IRX2 mRNA (PMID 27188386)
- [NOG protein co-treated with entinostat co-treated with dorsomorphin co-treated with 4-(5-benzo(1,3)dioxol-5-yl-4-pyridin-2-yl-1H-imidazol-2-yl)benzamide] results in increased expression of IRX3 mRNA (PMID 27188386)
- [NOG protein co-treated with entinostat co-treated with dorsomorphin co-treated with 4-(5-benzo(1,3)dioxol-5-yl-4-pyridin-2-yl-1H-imidazol-2-yl)benzamide] results in increased expression of IRX5 mRNA (PMID 27188386)
- [NOG protein co-treated with entinostat co-treated with dorsomorphin co-treated with 4-(5-benzo(1,3)dioxol-5-yl-4-pyridin-2-yl-1H-imidazol-2-yl)benzamide] results in increased expression of ISM1 mRNA (PMID 27188386)
- [NOG protein co-treated with entinostat co-treated with dorsomorphin co-treated with 4-(5-benzo(1,3)dioxol-5-yl-4-pyridin-2-yl-1H-imidazol-2-yl)benzamide] results in increased expression of ISOC2 mRNA (PMID 27188386)
- [NOG protein co-treated with entinostat co-treated with dorsomorphin co-treated with 4-(5-benzo(1,3)dioxol-5-yl-4-pyridin-2-yl-1H-imidazol-2-yl)benzamide] results in increased expression of ITGA9 mRNA (PMID 27188386)
- [NOG protein co-treated with entinostat co-treated with dorsomorphin co-treated with 4-(5-benzo(1,3)dioxol-5-yl-4-pyridin-2-yl-1H-imidazol-2-yl)benzamide] results in increased expression of ITGAM mRNA (PMID 27188386)
- [NOG protein co-treated with entinostat co-treated with dorsomorphin co-treated with 4-(5-benzo(1,3)dioxol-5-yl-4-pyridin-2-yl-1H-imidazol-2-yl)benzamide] results in decreased expression of ITGAV mRNA (PMID 27188386)
- [NOG protein co-treated with entinostat co-treated with dorsomorphin co-treated with 4-(5-benzo(1,3)dioxol-5-yl-4-pyridin-2-yl-1H-imidazol-2-yl)benzamide] results in decreased expression of ITGB5 mRNA (PMID 27188386)
- [NOG protein co-treated with entinostat co-treated with dorsomorphin co-treated with 4-(5-benzo(1,3)dioxol-5-yl-4-pyridin-2-yl-1H-imidazol-2-yl)benzamide] results in increased expression of ITIH5 mRNA (PMID 27188386)
- [NOG protein co-treated with entinostat co-treated with dorsomorphin co-treated with 4-(5-benzo(1,3)dioxol-5-yl-4-pyridin-2-yl-1H-imidazol-2-yl)benzamide] results in increased expression of ITM2A mRNA (PMID 27188386)
- [NOG protein co-treated with entinostat co-treated with dorsomorphin co-treated with 4-(5-benzo(1,3)dioxol-5-yl-4-pyridin-2-yl-1H-imidazol-2-yl)benzamide] results in increased expression of ITPR1 mRNA (PMID 27188386)
- [NOG protein co-treated with entinostat co-treated with dorsomorphin co-treated with 4-(5-benzo(1,3)dioxol-5-yl-4-pyridin-2-yl-1H-imidazol-2-yl)benzamide] results in increased expression of ITPR3 mRNA (PMID 27188386)
- [NOG protein co-treated with entinostat co-treated with dorsomorphin co-treated with 4-(5-benzo(1,3)dioxol-5-yl-4-pyridin-2-yl-1H-imidazol-2-yl)benzamide] results in increased expression of JADE2 mRNA (PMID 27188386)
- [NOG protein co-treated with entinostat co-treated with dorsomorphin co-treated with 4-(5-benzo(1,3)dioxol-5-yl-4-pyridin-2-yl-1H-imidazol-2-yl)benzamide] results in decreased expression of JAKMIP2 mRNA (PMID 27188386)
- [NOG protein co-treated with entinostat co-treated with dorsomorphin co-treated with 4-(5-benzo(1,3)dioxol-5-yl-4-pyridin-2-yl-1H-imidazol-2-yl)benzamide] results in increased expression of JAKMIP2-AS1 mRNA (PMID 27188386)
- [NOG protein co-treated with entinostat co-treated with dorsomorphin co-treated with 4-(5-benzo(1,3)dioxol-5-yl-4-pyridin-2-yl-1H-imidazol-2-yl)benzamide] results in increased expression of JARID2 mRNA (PMID 27188386)
- [NOG protein co-treated with entinostat co-treated with dorsomorphin co-treated with 4-(5-benzo(1,3)dioxol-5-yl-4-pyridin-2-yl-1H-imidazol-2-yl)benzamide] results in increased expression of JAZF1 mRNA (PMID 27188386)
- [NOG protein co-treated with entinostat co-treated with dorsomorphin co-treated with 4-(5-benzo(1,3)dioxol-5-yl-4-pyridin-2-yl-1H-imidazol-2-yl)benzamide] results in increased expression of JCAD mRNA (PMID 27188386)
- [NOG protein co-treated with entinostat co-treated with dorsomorphin co-treated with 4-(5-benzo(1,3)dioxol-5-yl-4-pyridin-2-yl-1H-imidazol-2-yl)benzamide] results in increased expression of JDP2 mRNA (PMID 27188386)
- [NOG protein co-treated with entinostat co-treated with dorsomorphin co-treated with 4-(5-benzo(1,3)dioxol-5-yl-4-pyridin-2-yl-1H-imidazol-2-yl)benzamide] results in increased expression of KANK3 mRNA (PMID 27188386)
- [NOG protein co-treated with entinostat co-treated with dorsomorphin co-treated with 4-(5-benzo(1,3)dioxol-5-yl-4-pyridin-2-yl-1H-imidazol-2-yl)benzamide] results in decreased expression of KANSL1-AS1 mRNA (PMID 27188386)
- [NOG protein co-treated with entinostat co-treated with dorsomorphin co-treated with 4-(5-benzo(1,3)dioxol-5-yl-4-pyridin-2-yl-1H-imidazol-2-yl)benzamide] results in decreased expression of KAT2B mRNA (PMID 27188386)
- [NOG protein co-treated with entinostat co-treated with dorsomorphin co-treated with 4-(5-benzo(1,3)dioxol-5-yl-4-pyridin-2-yl-1H-imidazol-2-yl)benzamide] results in decreased expression of KAT7 mRNA (PMID 27188386)
